Reaction: H2O + Deoxyadenosine <-> NH3 + Deoxyinosine (SABIO-RK)

Gallus gallus: adenosine deaminase (EC 3.5.4.4), ADA2 (P84520). Source: Adenosine deaminase 2 from chicken liver: purification, characterization, and N-terminal amino acid sequence (PMID 14990221).
  - Deoxyadenosine + H2O => Deoxyinosine + NH3; tissue liver; pH 7.4, 37 °C; Km(Deoxyadenosine) 0.000333 M